NADP+ + D-Glucose = NADPH + D-Glucono-1,5-lactone ( Pentose phosphate cycle )
Source: INOH, through Pathway Commons. Organism: Homo sapiens.
Pathway Commons derived these pairs by rule from the database's reactions. Any PMIDs belong to those reactions, and may not test the pair. Where INOH names a whole class, such as kinases, every member is listed, tested or not.

Relations between its molecules:
- D-glucono-1,5-lactone is consumed under control of H6PD.
- D-glucopyranose is consumed under control of H6PD [PMID 19804362].
- D-glucono-1,5-lactone is used to produce D-glucopyranose.
- D-glucopyranose is used to produce D-glucono-1,5-lactone.
- H6PD controls production of D-glucono-1,5-lactone [PMID 19804362]; D-glucopyranose.

Genes (1): H6PD
Small molecules (2): D-glucono-1,5-lactone; D-glucopyranose